Enzyme: 2-alkenal reductase [NAD(P)+]
EC 1.3.1.74
Class: Oxidoreductases > Acting on the CH-CH group of donors > With NAD+ or NADP+ as acceptor
Systematic name: n-alkanal:NAD(P)+ 2-oxidoreductase
Also called: NAD(P)H-dependent alkenal/one oxidoreductase; NADPH:2-alkenal alpha,beta-hydrogenase; 2-alkenal reductase

Reaction
  a n-alkanal + NAD(P)+ = an alk-2-enal + NAD(P)H + H+

Reactions in KEGG
  n-Alkanal + NADP+ <=> Alk-2-enal + NADPH + H+ (R07350)
  n-Alkanal + NAD+ <=> Alk-2-enal + NADH + H+ (R07349)

Substrates
  n-alkanal; NAD+; NADP+

Products
  alk-2-enal; NADH; NADPH; H+

Comment
  Highly specific for 4-hydroxynon-2-enal and non-2-enal. Alk-2-enals of shorter chain have lower affinities. Exhibits high activities also for alk-2-enones such as but-3-en-2-one and pent-3-en-2-one. Inactive with cyclohex-2-en-1-one and 12-oxophytodienoic acid. Involved in the detoxication of alpha,beta-unsaturated aldehydes and ketones [cf. EC 1.3.1.102, 2-alkenal reductase (NADP+)].

Orthologs
  prostaglandin reductase 1 (PTGR1, LTB4DH, K13948): human PTGR1
  2-alkenal reductase (K08070): Arabidopsis AT1G26320, AT3G03080, AT5G16960, AER, AT5G16980, AT5G16990, AT5G17000, AT5G37940, AT5G37980, AT5G38000

History
  EC 1.3.1.74 created 2003, modified 2014

References
  Mano J et al. The NADPH:quinone oxidoreductase P1-zeta-crystallin in Arabidopsis catalyzes the alpha,beta-hydrogenation of 2-alkenals: detoxication of the lipid peroxide-derived reactive aldehydes. Plant Cell Physiol 43:1445-55 (2002) PMID:12514241
  Dick RA et al. Antioxidative function and substrate specificity of NAD(P)H-dependent alkenal/one oxidoreductase. A new role for leukotriene B4 12-hydroxydehydrogenase/15-oxoprostaglandin 13-reductase. J Biol Chem 276:40803-10 (2001) PMID:11524419
